One subsystem of Curated model of A. baumannii AYE (BioModels MODEL2406250007), a genome-scale metabolic model of Acinetobacter baumannii AYE: 1 reaction and 8 genes.

- 7 Malonyl-[acyl-carrier protein] + 14 NADPH + Propanoyl-ACP → 7 Acyl carrier protein + 7 CO2 + Heptadecanoyl-ACP + 14 NADP+ in the cytosol. HEPACP, encoded by ABAYE_RS07935 or ABAYE_RS08850 or ABAYE_RS11380 or (ABAYE_RS14915 and ABAYE_RS16180 and ABAYE_RS14690 and ABAYE_RS12850 and ABAYE_RS08270).

Subsystem: Fatty acid biosynthesis     (heptadecanoic acid; c17:0)